gamma-terpinene
Electrophorus electricus, Comparative Toxicogenomics Database, MeSH C018669

Gamma-terpinene affects the activity of protein:
- ACHE (PMID 25636489)
